Ortholog: small subunit ribosomal protein S27e
KEGG ortholog K02978
Symbol: RP-S27e, RPS27

## Pathways
Ribosome (map03010)
Coronavirus disease - COVID-19 (map05171)

## Diseases
Diamond-Blackfan anemia (H00237)

## Functional classification
KEGG Orthology (KO) > Brite Hierarchies > Protein families: genetic information processing > Ribosome
Ribosome > Ribosomal proteins > Eukaryotes > Small subunit
Ribosome > Ribosomal proteins > Archaea > Small subunit
Ribosomal proteins [br01610.html] > Ribosomal proteins in prokaryotes and eukaryotes

## Genes in model organisms
Homo sapiens (human): RPS27L, RPS27
Mus musculus (house mouse): Rps27rt, Gm14577, Rps27, Rps27l
Drosophila melanogaster (fruit fly): RpS27
Caenorhabditis elegans (nematode): rps-27
Saccharomyces cerevisiae (budding yeast): RPS27B, RPS27A
Arabidopsis thaliana (thale cress): AT2G45710, RS27A, AT3G61111, AT5G47930
Rattus norvegicus (rat): Rps27-ps8, Rps27l3, 100364561, 100911728, 102548794, 102554672, 108351811, 108353425, 134487046, Rps27l, Rps27
Danio rerio (zebrafish): rps27.2, rps27.1, rps27l
Schizosaccharomyces pombe (fission yeast): rps27
Oryza sativa japonica (Japanese rice): 107277301, 4329362, 4335531

## Cross-references
COG: COG2051
GO: 0022627

## References
Chan YL et al. Zinc finger-like motifs in rat ribosomal proteins S27 and S29. Nucleic Acids Res 21:649-55 (1993) PMID:8441676
Vladimirov SN et al. Characterization of the human small-ribosomal-subunit proteins by N-terminal and internal sequencing, and mass spectrometry. Eur J Biochem 239:144-9 (1996) PMID:8706699
Revenkova E et al. Involvement of Arabidopsis thaliana ribosomal protein S27 in mRNA degradation triggered by genotoxic stress. EMBO J 18:490-9 (1999) PMID:9889204
